The TGFB signaling pathway, showing the activation cascade and points of inhibition (??)
Tumour-stromal interactions: Transforming growth factor-beta isoforms and hepatocyte growth factor/scatter factor in mammary gland ductal morphogenesis. Jeffrey W Pollard. Breast Cancer Res. 2001;3(4):230-237. PMC138687, Figure 1

Schematic of the TGF-β signaling pathway, showing the activation cascade and points of inhibition (??). Active TGF-β, released from the latent complex by the action of thrombospondin, binds to the type II receptor, resulting in the formation of an active receptor-signaling complex. This binding is enhanced by accessory receptors, whereas the receptor dimerization can be inhibited by membrane-bound inhibitors such as bone morphogenic protein and activin membrane bound inhibitor (BAMBI). After ligand binding, the receptor SMADs are phosphorylated, dimerize with SMAD-4, and translocate to the nucleus where they recruit appropriate cofactors and coactivators to stimulate transcription of target genes. TGF-β signaling can be blocked by the inhibitory SMADs, SMAD-6 and SMAD-7, which prevent receptor-SMAD activation; and by the ras pathway, which can lead to inhibition of nuclear translocation of the dimeric SMAD complex. Receptor SMADs can also be degraded following ubiquinylation by the ubiquitin ligase SMURF1. Figure adapted from Massagué [].

Text mining of the figure suggests these Homo sapiens genes: SMAD6, SMAD7, BAMBI, EGF
